Curated chemical-gene interactions, Comparative Toxicogenomics Database
Organism: Homo sapiens

The compound results in decreased activity of protein:
- CES1, CES2 (PMID 23123248)

Compound: tolserine (MeSH C412047)
